Synthesis of Biologically Relevant 1,2,3- and 1,3,4-Triazoles: From Classical Pathway to Green Chemistry
Synthesis of Biologically Relevant 1,2,3- and 1,3,4-Triazoles: From Classical Pathway to Green Chemistry. Lori Gonnet, et al. Molecules. 2021 Sep;26(18):5667. PMC8464795, S23

Synthesis of 3-ethynylated derivative 85.
